Candidate Homo sapiens genes, from OCR of the figure and alias matching: GLP1R, IRS1, PI3, PDK1, PDK2
Candidate Mus musculus genes, from OCR of the figure and alias matching: Glp1r, Irs3, Pdk1, Pdk2

Caption: In our previous work we demonstrated that GLP-1 or Exendin-4 increased cAMP production. Here we propose that the GLP-1 action shares key downstream components of the insulin signaling pathway, including PKCζ, which has been shown to be a key factor in NAFLD.
Paper: Glucagon-like Peptide-1 Receptor (GLP-1R) is present on human hepatocytes and has a direct role in decreasing hepatic steatosis in vitro by modulating elements of the insulin signaling pathway. Nitika Arora Gupta, et al. Hepatology. ;51(5):1584-1592. PMC2862093, F6
Pathway figure: Glucagon-like Peptide-1 Receptor (GLP-1R) is present on human hepatocytes and has a direct role in decreasing hepatic steatosis in vitro by modulating elements of the insulin signaling pathway
